D-glycero-D-manno-heptose 7-phosphate biosynthesis in Campylobacter jejuni subsp. jejuni serotype O:6 (strain 81116 / NCTC 11828)

Class: Carbohydrate biosynthesis

Sub-pathway: D-glycero-alpha-D-manno-heptose 7-phosphate and D-glycero-beta-D-manno-heptose 7-phosphate from sedoheptulose 7-phosphate
Step 1 of 1: Phosphoheptose isomerase, gene gmhA (C8J_1095), UniProt A8FMK7, EC 5.3.1.28
  2 D-sedoheptulose 7-phosphate = D-glycero-alpha-D-manno-heptose 7-phosphate + D-glycero-beta-D-manno-heptose 7-phosphate [RHEA:27489]
  Cofactors: Zn(2+)
  Location: Cytoplasm
  Function: Catalyzes the isomerization of sedoheptulose 7-phosphate in D-glycero-D-manno-heptose 7-phosphate.
  Evidence for the pathway: by sequence model
